Category: USHER SYNDROME, TYPE ID/F, CDH23/PCDH15, DIGENIC
Organism: Homo sapiens
Source: DisGeNet, disease

Members (2):
1. CDH23, PCDH15